EC 2.1.1.342: anaerobilin synthase (BRENDA)
Reaction: 2 S-adenosyl-L-methionine + + 2 reduced flavodoxin = + + + + + 2 oxidized flavodoxin
Synonyms: chuW
MetaCyc pathways: heme degradation V

Protein in Escherichia coli: studied in [LaMattina 2017, Lamattina 2016]; chuW (A0A384LP51) [Mathew 2019]
Natural substrates and products in Escherichia coli: 2 S-adenosyl-L-methionine + protoheme + 2 reduced flavodoxin -> S-adenosyl-L-homocysteine + L-methionine + 5'-deoxyadenosine + anaerobilin + Fe2+ + 2 oxidized flavodoxin [Lamattina 2016]; 2 S-adenosyl-L-methionine + protoheme + 2 reduced flavodoxin -> S-adenosyl-L-homocysteine + L-methionine + 5'-deoxyadenosine + anaerobilin + Fe2+ + 2 oxidized flavodoxin (the gene, and the corresponding protein, is part of a heme uptake and utilization operon that is common to several enteric pathogens) [Mathew 2019]
Substrates and products in Escherichia coli: 2 S-adenosyl-L-methionine + heme + 2 reduced flavodoxin -> S-adenosyl-L-homocysteine + L-methionine + 5'-deoxyadenosine + ? + Fe2+ + 2 oxidized flavodoxin [Lamattina 2016]; 2 S-adenosyl-L-methionine + mesoheme + 2 reduced flavodoxin -> S-adenosyl-L-homocysteine + L-methionine + 5'-deoxyadenosine + ? + Fe2+ + 2 oxidized flavodoxin [Lamattina 2016]; ChuW uses a primary carbon radical to catalyze methyl transfer and rearrangement of the porphyrin ring, resulting in the liberation of iron and opening of the porphyrin ring [Lamattina 2016]
Cofactors in Escherichia coli: flavodoxin [Lamattina 2016]; [4Fe-4S]-center (purified protein shows a broad absorption feature with a maximum near 400 nm) [Lamattina 2016]
Metals and ions in Escherichia coli: Iron (contain 3.8 iron atoms per monomer of purified enzyme) [Lamattina 2016]
Specific activity in Escherichia coli: 8400 µmol/min/mg (substrate heme, pH not specified in the publication, temperature not specified in the publication) [Lamattina 2016]
Function in Escherichia coli: physiological function (the oxygen-independent heme degradation pathway of Escherichia coli O157:H7 consists of ChuW, a radical SAM methyltransferase, which methylates heme to form the linear tetrapyrrole anaerobilin and liberate iron. ChuY uses anaerobilin as a substrate, reducing it to the tetrapyrrole termed anaerorubin) [LaMattina 2017]; physiological function (the gene, and the corresponding protein, is part of a heme uptake and utilization operon that is common to several enteric pathogens. The physiological role of the gene cluster (ChuW, ChuX, and ChuY) is the liberation of iron during colonization and infection of the intestine. ChuW catalyzes the anaerobic degradation of heme to release iron and produce a reactive tetrapyrrole termed anaerobilin) [Mathew 2019]
Expression in Escherichia coli: up-regulated (the enzyme is expressed in the enteric pathogen Escherichia coli O157:H7 when iron is limiting) [Mathew 2019]
Stability in Escherichia coli: the [4Fe-4S] cluster of ChuW is extremely oxygen sensitive, and enzyme activity is lost if exposed to any level of molecular oxygen [Lamattina 2016]
Names used in Escherichia coli: chuW [LaMattina 2017, Mathew 2019]

References:
[LaMattina 2017] LaMattina, J.; Delrossi, M.; Uy, K.; Keul, N.; Nix, D.; Neelam, A.; Lanzilotta, W. Anaerobic heme degradation: ChuY is an anaerobilin reductase that exhibits kinetic cooperativity (2017), Biochemistry, 56, 845-855.
[Lamattina 2016] Lamattina, J.; Nix, D.; Lanzilotta, W. Radical new paradigm for heme degradation in Escherichia coli O157:H7 (2016), Proc. Natl. Acad. Sci. USA, 113, 12138-12143.
[Mathew 2019] Mathew, L.; Beattie, N.; Pritchett, C.; Lanzilotta, W. New insight into the mechanism of anaerobic heme degradation (2019), Biochemistry, 58, 4641-4654 .